Organism: Escherichia coli (strain ATCC 8739 / DSM 1576 / NBRC 3972 / NCIMB 8545 / WDCM 00012 / Crooks)

Member: Glutarate 2-hydroxylase, gene glaH (EcolC_1047), UniProt B1IVJ9, EC 1.14.11.64
  glutarate + 2-oxoglutarate + O2 => (S)-2-hydroxyglutarate + succinate + CO2 [RHEA:13821]
  Cofactors: Fe(2+)
  Evidence for the pathway: by sequence model
Member: Gamma-aminobutyraldehyde dehydrogenase, gene patD (EcolC_2215), UniProt B1IS15, EC 1.2.1.19, 1.2.1.-
  4-aminobutanal + NAD(+) + H2O => 4-aminobutanoate + NADH + 2 H(+) [RHEA:19105]
  5-aminopentanal + NAD(+) + H2O => 5-aminopentanoate + NADH + 2 H(+) [RHEA:61632]
  Evidence for the pathway: by sequence model

Pathway: Amino-acid degradation in Escherichia coli (strain ATCC 8739 / DSM 1576 / NBRC 3972 / NCIMB 8545 / WDCM 00012 / Crooks).
